CBFB
Organism: Homo sapiens

Complexes listed under this subunit:
- Core Binding Factor complex: RUNX1 x6, CBFB x4 [CORUM, Compleat, PDB, SIGNOR; PMID 11276260; PDB:1h9d, PDB:1e50]